Role of LpxA in lipid A biosynthesis in E
Expression Cloning of a Pseudomonas Gene Encoding a Hydroxydecanoyl-Acyl Carrier Protein-Dependent UDP-GlcNAc Acyltransferase. Garry D. Dotson, et al. J Bacteriol. 1998 Jan;180(2):330-337. PMC106888, F1

Role of LpxA in lipid A biosynthesis in E. coli. LpxA catalyzes the first step of lipid A biosynthesis (, ). The transfer of an R-3-hydroxyacyl group from R-3-hydroxyacyl–ACP to UDP-GlcNAc is very selective for R-3-hydroxymyristoyl–ACP in the case of E. coli LpxA (, ). UDP-GlcNAc acyltransferases from other gram-negative bacteria have specificity for ACP thioesters of different acyl chain lengths (). Biosynthetic intermediates and known genes encoding the enzymes of the rest of the E. coli pathway are shown (, ). Chemical hydrolysis of lipopolysaccharide or of whole cells at pH 4.5 in the presence of sodium dodecyl sulfate cleaves the 3-deoxy-d-manno-octulosonic acid (Kdo)-lipid A linkage without disturbing the phosphates (, ). The released lipid product is designated lipid A throughout this paper. The 10-carbon-specific Pseudomonas LpxA can replace the 14-carbon-specific E. coli enzyme in living cells without interfering with the functioning of the other enzymes of the pathway.

Possible Homo sapiens genes, matched automatically to the figure's text: NDUFAB1, CPAT1, ATP8A2, WDTC1, OFCC1
